Lipid IV(A) biosynthesis in Bradyrhizobium sp. (strain ORS 278)

Class: Glycolipid biosynthesis

Sub-pathway: lipid IV(A) from (3R)-3-hydroxytetradecanoyl-[acyl-carrier-protein] and UDP-N-acetyl-alpha-D-glucosamine
Step 6 of 6: Tetraacyldisaccharide 4'-kinase, gene lpxK (BRADO6095), UniProt A4Z0S1, EC 2.7.1.130
  a lipid A disaccharide + ATP = a lipid IVA + ADP + H(+) [RHEA:67840]
  Function: Transfers the gamma-phosphate of ATP to the 4'-position of a tetraacyldisaccharide 1-phosphate intermediate (termed DS-1-P) to form tetraacyldisaccharide 1,4'-bis-phosphate (lipid IVA).
  Evidence for the pathway: by sequence model
